Organism: Streptococcus pneumoniae (strain P1031)

Sub-pathway: (S)-dihydroorotate from bicarbonate
Step 1 of 3: Carbamoyl phosphate synthase large chain, gene carB (SPP_1313), UniProt C1CL09, EC 6.3.4.16, 6.3.5.5
  hydrogencarbonate + L-glutamine + 2 ATP + H2O = carbamoyl phosphate + L-glutamate + 2 ADP + phosphate + 2 H(+) [RHEA:18633]
  hydrogencarbonate + NH4(+) + 2 ATP = carbamoyl phosphate + 2 ADP + phosphate + 2 H(+) [RHEA:18029]
  Cofactors: Mg(2+), Mn(2+)
  Function: Large subunit of the glutamine-dependent carbamoyl phosphate synthetase (CPSase). CPSase catalyzes the formation of carbamoyl phosphate from the ammonia moiety of glutamine, carbonate, and phosphate donated by ATP, constituting the first step of 2 biosynthetic pathways, one leading to arginine and/or urea and the other to pyrimidine nucleotides. The large subunit (synthetase) binds the substrates ammonia (free or transferred from glutamine from the small subunit), hydrogencarbonate and ATP and carries out an ATP-coupled ligase reaction, activating hydrogencarbonate by forming carboxy phosphate which reacts with ammonia to form carbamoyl phosphate.
  Evidence for the pathway: by sequence model
Step 2 of 3: Aspartate carbamoyltransferase catalytic subunit, gene pyrB (SPP_1315), UniProt C1CL11, EC 2.1.3.2
  carbamoyl phosphate + L-aspartate = N-carbamoyl-L-aspartate + phosphate + H(+) [RHEA:20013]
  Evidence for the pathway: by sequence model

Sub-pathway: UMP from orotate
Step 2 of 2: Orotidine 5'-phosphate decarboxylase, gene pyrF (SPP_0710), UniProt C1CJF5, EC 4.1.1.23
  orotidine 5'-phosphate + H(+) = UMP + CO2 [RHEA:11596]
  Evidence for the pathway: by sequence model

Pathway: UMP biosynthesis via de novo pathway (pyrimidine metabolism) in Streptococcus pneumoniae (strain P1031).
